Organism: Pseudomonas aeruginosa PAO1
Location: Cytoplasmic Membrane
General function: electron transport chain

Gene Ontology:
Component: membrane
Process: electron transport chain

Protein: conserved hypothetical protein (PA3489); also called rnfA